FBLN1: innate immunity interactions
Curated in InnateDB. Organism: Homo sapiens.

ZFP41 interacts with FBLN1 (physical association). anti tag coimmunoprecipitation, epithelial cell, embryonic kidney cell line, PMID 26186194